dehydrocostus lactone
Homo sapiens, Comparative Toxicogenomics Database, MeSH C083030

Dehydrocostus lactone results in decreased expression of protein:
- BCL2 (PMID 37142148)

Dehydrocostus lactone results in increased expression of protein:
- CASP3 (PMID 37142148)

Interactions in context:
- [dehydrocostus lactone co-treated with berberrubine] results in increased expression of BAX protein (PMID 37142148)
- [dehydrocostus lactone co-treated with berberrubine] results in decreased expression of BCL2 protein (PMID 37142148)
- [dehydrocostus lactone co-treated with berberrubine] results in increased expression of CASP3 protein (PMID 37142148)

Effects on cell and tissue processes:
- [dehydrocostus lactone co-treated with berberrubine] results in increased apoptotic process, in Stomach, Cell Line, Tumor (PMID 37142148)
- dehydrocostus lactone results in increased apoptotic process, in Stomach, Cell Line, Tumor (PMID 37142148)
- dehydrocostus lactone results in decreased cellular metabolic process, in Stomach, Cell Line, Tumor (PMID 37142148)
- dehydrocostus lactone results in decreased cellular metabolic process, in Stomach, Epithelial Cells, Cell Line (PMID 37142148)
- [[berberrubine co-treated with dehydrocostus lactone] affects mitotic cell cycle process] which results in increased G2/M transition of mitotic cell cycle, in Stomach, Cell Line, Tumor (PMID 37142148)
- [dehydrocostus lactone affects mitotic cell cycle process] which results in increased G2/M transition of mitotic cell cycle, in Stomach, Cell Line, Tumor (PMID 37142148)
- [berberrubine co-treated with dehydrocostus lactone] affects mitotic cell cycle process, in Stomach, Cell Line, Tumor (PMID 37142148)
- dehydrocostus lactone affects mitotic cell cycle process, in Stomach, Cell Line, Tumor (PMID 37142148)
- [berberrubine co-treated with dehydrocostus lactone] results in decreased wound healing, spreading of cells, in Stomach, Cell Line, Tumor (PMID 37142148)
- dehydrocostus lactone results in decreased wound healing, spreading of cells, in Stomach, Cell Line, Tumor (PMID 37142148)
